Endostatins
Homo sapiens, Comparative Toxicogenomics Database, MeSH D043169

Effects on cell and tissue processes:
- Endostatins analog results in increased negative regulation of cell migration, in Microvessels, Endothelial Cells, Cells, Cultured (PMID 30536793)
